3-O-{beta-D-galactosyl-(1->3)-[N-acetyl-beta-D-glucosaminyl-(1->6)]-N-acetyl-alpha-D-galactosaminyl}-L-seryl-[protein] (cpd42692) in ModelSEED biochemistry

Formed in:
- UDP-N-acetylglucosamine + O(3)-[beta-D-galactosyl-(1->3)-N-acetyl-alpha-D-galactosaminyl]-L-seryl-[protein] <=> UDP + H+ + 3-O-{beta-D-galactosyl-(1->3)-[N-acetyl-beta-D-glucosaminyl-(1->6)]-N-acetyl-alpha-D-galactosaminyl}-L-seryl-[protein] (rxn54049)
Consumed in:
- UDP-N-acetylglucosamine + 3-O-{beta-D-galactosyl-(1->3)-[N-acetyl-beta-D-glucosaminyl-(1->6)]-N-acetyl-alpha-D-galactosaminyl}-L-seryl-[protein] <=> UDP + H+ + 3-O-{beta-D-GlcNAc-(1->3)-beta-D-Gal-(1->3)-[beta-D-GlcNAc-(1->6)]-alpha-D-GalNAc}-L-seryl-[protein] (rxn54051)
- 3-phosphoadenylylsulfate + 3-O-{beta-D-galactosyl-(1->3)-[N-acetyl-beta-D-glucosaminyl-(1->6)]-N-acetyl-alpha-D-galactosaminyl}-L-seryl-[protein] <=> Adenosine 3-5-bisphosphate + H+ + 3-O-{beta-D-galactosyl-(1->3)-[6-O-sulfo-N-acetyl-beta-D-glucosaminyl-(1->6)]-N-acetyl-alpha-D-galactosaminyl}-L-seryl-[protein] (rxn56416)